urease gamma subunit (ureA, PA4865)

Organism: Pseudomonas aeruginosa PAO1
Location: Cytoplasmic
General function: urea catabolic process
Specific function: urease activity, nickel cation binding

Reactions
urea + 2 H+ + H2O => 2 ammonium + CO2

Gene Ontology
Component: urease complex
Function: urease activity; nickel cation binding
Process: urea catabolic process